# Galactosemia (SMP0000182, PW000200)

Organism: Homo sapiens
Category: Metabolite Pathway / Disease

## Reactions and transport
1. Water + Galactan => 2 D-Galactose; enzyme: Beta-galactosidase (GLB1); EC 3.2.1.23
2. D-Galactose + Adenosine triphosphate => Adenosine diphosphate + Galactose 1-phosphate
3. D-Galactose + Glycerol <=> Galactosylglycerol; enzyme: Alpha-galactosidase A (GLA); EC 3.2.1.22; in Lysosome
4. D-Mannose + D-Galactose <=> Epimelibiose; enzyme: Alpha-galactosidase A (GLA); EC 3.2.1.22; in Lysosome
5. myo-Inositol + D-Galactose <=> Galactinol; enzyme: Alpha-galactosidase A (GLA); EC 3.2.1.22; in Lysosome
6. D-Galactose + Sorbitol <=> Melibiitol; enzyme: Alpha-galactosidase A (GLA); EC 3.2.1.22; in Lysosome
7. α-D-Glucose + D-Galactose => Water + α-Lactose; enzyme: Lactase-phlorizin hydrolase (LCT)
8. α-Lactose + Water => 2 D-Galactose; enzyme: Beta-galactosidase (GLB1); EC 3.2.1.23; in Lysosome
9. D-Galactose + NAD => Galactitol + NADH; enzyme: Aldose reductase (AKR1B1); EC 1.1.1.21; in Lysosome
10. Manninotriose => D-Galactose + Melibiose; enzyme: Alpha-galactosidase A (GLA); EC 3.2.1.22; in Lysosome
11. Melibiose => 2 D-Galactose; enzyme: Alpha-galactosidase A (GLA); EC 3.2.1.22; in Lysosome
12. Stachyose => D-Galactose + Raffinose; enzyme: Alpha-galactosidase A (GLA); EC 3.2.1.22; in Lysosome
13. Raffinose => Sucrose + D-Galactose; enzyme: Alpha-galactosidase A (GLA); EC 3.2.1.22; in Lysosome
14. Water + Sucrose => D-Glucose + D-Fructose; enzyme: Lysosomal alpha-glucosidase (GAA); EC 3.2.1.20; in Lysosome
15. D-Glucose + Uridine diphosphategalactose => Uridine 5'-diphosphate + α-Lactose; enzyme: Beta-1,4-galactosyltransferase 1 (B4GALT1)
16. Uridine diphosphategalactose => Galactinol
17. α-D-Glucose + Adenosine triphosphate => Adenosine diphosphate + Glucose 6-phosphate; enzyme: Hexokinase-1 (HK1); EC 2.7.1.1
18. α-D-Glucose + Phosphate => Water + Glucose 6-phosphate; enzyme: Glucose-6-phosphatase (G6PC1); EC 3.1.3.9
19. Uridine diphosphategalactose => Uridine diphosphate glucose; enzyme: UDP-glucose 4-epimerase (GALE)
20. Uridine diphosphate glucose + Pyrophosphate => Glucose 1-phosphate + Uridine triphosphate; enzyme: UTP--glucose-1-phosphate uridylyltransferase (UGP2); EC 2.7.7.9
21. Glucose 1-phosphate => Glucose 6-phosphate; enzyme: Phosphoglucomutase-1 (PGM1); EC 5.4.2.2
22. Glucose 1-phosphate + Uridine diphosphategalactose => Uridine diphosphate glucose + Galactose 1-phosphate; enzyme: Galactose-1-phosphate uridylyltransferase (GALT); EC 2.7.7.12
23. α-D-Glucose + Adenosine triphosphate => Adenosine diphosphate + Glucose 6-phosphate

## Linked pathways
Intestinal Microflora via Galactinol; Amino Sugar Metabolism (SMP0000045) via Sucrose; Glycolysis (SMP0000040) via Glucose 6-phosphate; Fructose and Mannose Degradation (SMP0000064) via α-D-Glucose

## Proteins
Lactase-phlorizin hydrolase (LCT, P09848); Beta-1,4-galactosyltransferase 1 (B4GALT1, P15291); Glucose-6-phosphatase (G6PC1, P35575); Hexokinase-1 (HK1, P19367); Alpha-galactosidase A (GLA, P06280); Lysosomal alpha-glucosidase (GAA, P10253); UDP-glucose 4-epimerase (GALE, Q14376); UTP--glucose-1-phosphate uridylyltransferase (UGP2, Q16851); Galactose-1-phosphate uridylyltransferase (GALT, P07902); Beta-galactosidase (GLB1, P16278); Phosphoglucomutase-1 (PGM1, P36871); Aldose reductase (AKR1B1, P15121)

## Metabolites
Adenosine diphosphate; Adenosine triphosphate; D-Fructose; D-Galactose; D-Glucose; D-Mannose; Epimelibiose; Galactan; Galactinol; Galactitol; Galactose 1-phosphate; Galactosylglycerol; Glucose 1-phosphate; Glucose 6-phosphate; Glycerol; Manninotriose; Melibiitol; Melibiose; NAD; NADH; Phosphate; Pyrophosphate; Raffinose; Sorbitol; Stachyose; Sucrose; Uridine 5'-diphosphate; Uridine diphosphate glucose; Uridine diphosphategalactose; Uridine triphosphate; Water; myo-Inositol; α-D-Glucose; α-Lactose

## Summary
Galactosemia (GALT Deficiency; GALT; Galactose-1-Phosphate Uridylyltransferase Deficiency) is a rare genetic disorder caused by a mutation in the GALT gene which codes for galactose-1-phosphate uridylyltransferase. A deficiency in this enzyme results in accumulation of D-galactose and galactitol in plasma and urine; bilirubin, chloride, and galactose-1-phosphate, and transaminases in serum. Symptoms, which present at birth, include jaundice, enlarged liver, anemia, weight loss, and vomiting. Treatment includes galactose-free diet, antibiotics, and vitamin K.

## References
PMID 13814586, PMID 7550229, PMID 7887416, PMID 11261429, PMID 28722986, PMID 24549051, PMID 3036505, PMID 2542896, PMID 7626884, PMID 3049072, PMID 2268276, PMID 2111708